# malate dehydrogenase
KEGG ortholog K00024
Symbol: mdh
EC: 1.1.1.37

[Reactions catalysed]
  (S)-Malate + NAD+ <=> Oxaloacetate + NADH + H+ (R00342)
  (2R)-3-Sulfolactate + NAD+ <=> 3-Sulfopyruvate + NADH + H+ (R07136)

[Pathways]
  Citrate cycle (TCA cycle) (map00020)
  Cysteine and methionine metabolism (map00270)
  Sulfoquinovose metabolism (map00566)
  Pyruvate metabolism (map00620)
  Glyoxylate and dicarboxylate metabolism (map00630)
  Methane metabolism (map00680)
  Carbon fixation in photosynthetic organisms (map00710)
  Carbon fixation pathways in prokaryotes (map00720)
  Metabolic pathways (map01100)
  Biosynthesis of secondary metabolites (map01110)
  Microbial metabolism in diverse environments (map01120)
  Carbon metabolism (map01200)

[Modules]
  Citrate cycle (TCA cycle, Krebs cycle) (M00009)
  Citrate cycle, second carbon oxidation, 2-oxoglutarate => oxaloacetate (M00011)
  Glyoxylate cycle (M00012)
  CAM (Crassulacean acid metabolism), dark (M00168)
  Reductive citrate cycle (Arnon-Buchanan cycle) (M00173)
  Formaldehyde assimilation, serine pathway (M00346)
  Dicarboxylate-hydroxybutyrate cycle (M00374)
  Incomplete reductive citrate cycle, acetyl-CoA => oxoglutarate (M00620)
  Methylaspartate cycle (M00740)
  Methylcitrate cycle (M00982)

[Functional classification]
  Enzymes > 1. Oxidoreductases > 1.1  Acting on the CH-OH group of donors > 1.1.1  With NAD+ or NADP+ as acceptor > 1.1.1.37  (S)-malate dehydrogenase (NAD+, oxaloacetate-forming)

[Genes in model organisms]
  Escherichia coli K-12 MG1655: mdh
  Bacillus subtilis subsp. subtilis 168: mdh
  Mycobacterium tuberculosis H37Rv: mdh
  Synechocystis sp. PCC 6803: citH

[Cross-references]
  COG: COG0039
  GO: 0030060

[References]
  Minarik P et al. Malate dehydrogenases--structure and function. Gen Physiol Biophys 21:257-65 (2002)
  Thompson H et al. Two malate dehydrogenases in Methanobacterium thermoautotrophicum. Arch Microbiol 170:38-42 (1998) PMID:9639601 [EC:1.1.1.299]
  Lee BI et al. Crystal structure of the MJ0490 gene product of the hyperthermophilic archaebacterium Methanococcus jannaschii, a novel member of the lactate/malate family of dehydrogenases. J Mol Biol 307:1351-62 (2001) PMID:11292347 [EC:1.1.1.375]
